Transcription factor: SIRT3 (sirtuin 3)
Species: Homo sapiens
Database: OmniPath curated transcription factor targets

Targets, with the resources that list them (1):
- FOXO3 (forkhead box O3): TRRUST; PMID 23665396
